MNXR118218: reaction in the MetaNetX namespace

Reaction: L-leucine (MNXM1106761) + 2-oxoglutarate (MNXM1368744) + O2 (MNXM735438) = CO2 (MNXM13) + succinate (MNXM25) + 4-hydroxy-L-leucine (MNXM97665)
Mass and charge balanced.
Compounds:
- L-leucine (MNXM1106761; chebi:57427), C6H13NO2, charge 0, SMILES CC(C)C[C@H]([NH3+])C(=O)[O-]
- 2-oxoglutarate (MNXM1368744; chebi:16810), C5H4O5, charge -2, SMILES O=C([O-])CCC(=O)C(=O)[O-]
- O2 (MNXM735438; chebi:15379), O2, charge 0, SMILES O=O
- CO2 (MNXM13; chebi:16526), CO2, charge 0, SMILES O=C=O
- succinate (MNXM25; chebi:30031), C4H4O4, charge -2, SMILES O=C([O-])CCC(=O)[O-]
- 4-hydroxy-L-leucine (MNXM97665; chebi:144031), C6H13NO3, charge 0, SMILES CC(C)(O)C[C@H](N)C(=O)O
EC numbers: 1.14.11

The same reaction in each source database:
- MetaCyc RXN-13636: L-leucine + 2-oxoglutarate + dioxygen => 4-hydroxy-L-leucine + succinate + CO2
- ModelSEED rxn43286: O2 + 2-Oxoglutarate + L-Leucine = CO2 + Succinate + 4-hydroxy-L-leucine
